ZFP64: pathway-derived functional interactions
Reactome functional interaction network. Organism: Homo sapiens.

ZFP64 is acted on by [expression control] ATF3, CTCF.